A pathway in Homo sapiens.

How the pathway is wired (the order is not curated; it follows the arrows of the diagram):
1. Cholesterol [late endosome/lysosome] -- Cholesterol + NPC2 [late endosome/lysosome] (catalysed by NPC2 [late endosome/lysosome]; transport to membrane bound NPC1)
2. Cholesterol -- Cholesterol + NPC1 (catalysed by NPC1; Mechanism of transport to ER and plasma membrane has yet to be established [PMID: 24664998]; PMID 24664998)
3. Cholesterol + LOO* is converted to 5a,6a-Epoxycholesterol + LO* (PMID 31698146)
4. Cholesterol + LOO* is converted to 7b-Peroxycholesterol + LOOH + +3O2 (PMID 31698146)
5. Cholesterol + LOO* is converted to 7-Oxocholesterol + LOH + +1O2 (PMID 31698146)
6. 5a,6a-Epoxycholesterol is converted to Dendrogenin A (catalysed by 5alpha-specific DDA synthase; PMID 31698146)
7. 5a,6a-Epoxycholesterol is converted to Cholestane-3b,5a,6b-triol (catalysed by ChEH (EPHX2); PMID 31698146)
8. Cholestane-3b,5a,6b-triol is converted to 3b,5a-DiH-cholestan-6-one (catalysed by HSD11B2; PMID 31698146)
9. Cholestane-3b,5a,6b-triol is converted to Cholestane-3b,5a,6b,(25R)26-tetrol (catalysed by CYP27A1; PMID 31698146)
10. Cholestane-3b,5a,6b,(25R)26-tetrol is converted to 3b,5a,6b-Trihydroxycholestan-(25R)26-oic acid (catalysed by CYP27A1; PMID 31698146)
11. 3b,5a,6b-Trihydroxycholestan-(25R)26-oic acid is converted to 3b,5a,6b,24R-Tetrahydroxycholestan-(25R)26-oyl-CoA (catalysed by (BACS (SLC27A5), VLCS (SLC27A2), AMACR, ACOX2, DBP); PMID 31698146)
12. 3b,5a,6b,24R-Tetrahydroxycholestan-(25R)26-oyl-CoA is converted to 3b,5a,6b-Trihydroxycholan-24-oyl-CoA (catalysed by DBP, SCPx (SCP2); PMID 31698146)
13. 3b,5a,6b-Trihydroxycholan-24-oyl-CoA is converted to 3b,5a,6b-Trihydroxycholan-24-oyl-glycine (catalysed by BAAT; PMID 31698146)
14. 3b,5a,6b-Trihydroxycholan-24-oyl-glycine is converted to 3b,5a,6b-Trihydroxycholan-24-oic acid (catalysed by (ACOT1, ACOT, ACOT2, ACOT4, ACOT6, ACOT7, ACOT8, ACOT9, ACOT11, ACOT12, ACOT13, ACOT7L (LOC344967), ACOT15 (THEM5)); PMID 31698146)
15. 7b-Peroxycholesterol is converted to 7b-Hydroxycholesterol (PMID 31698146)
16. 7b-Hydroxycholesterol is converted to 7-Oxocholesterol (catalysed by HSD11B2; PMID 31698146, 30340023)
17. 7b-Hydroxycholesterol is converted to 7b,(25R)26-Dihydroxycholesterol (catalysed by CYP27A1; PMID 31698146)
18. 7-Oxocholesterol is converted to 7b-Hydroxycholesterol (catalysed by HSD11B1; PMID 31698146, 14973125, 15095019, 23415904)
19. 7-Oxocholesterol is converted to (25R)26-Hydroxy-7-oxocholesterol (catalysed by CYP27A1; PMID 31698146)
20. (25R)26-Hydroxy-7-oxocholesterol is converted to 7b,(25R)26-Dihydroxycholesterol (catalysed by HSD11B1; PMID 31698146)
21. (25R)26-Hydroxy-7-oxocholesterol is converted to 3b-Hydroxy-7-oxocholest-5-en-(25R)26-oic acid (catalysed by CYP27A1; PMID 31698146)
22. 7b,(25R)26-Dihydroxycholesterol is converted to (25R)26-Hydroxy-7-oxocholesterol (catalysed by HSD11B2; PMID 31698146)
23. 7b,(25R)26-Dihydroxycholesterol is converted to 3b,7b-Dihydroxycholest-5-en-(25R)26-oic acid (catalysed by CYP27A1; PMID 31698146)
24. 3b,7b-Dihydroxycholest-5-en-(25R)26-oic acid is converted to 3b-Hydroxy-7-oxocholest-5-en-(25R)26-oic acid (catalysed by HSD11B2; PMID 31698146)
25. 3b,7b-Dihydroxycholest-5-en-(25R)26-oic acid is converted to 3b,7b,24R-Trihydroxycholest-5-en-(25R)26-oyl-CoA (catalysed by (BACS (SLC27A5), VLCS (SLC27A2), AMACR, ACOX2, DBP); PMID 31698146)
26. 3b-Hydroxy-7-oxocholest-5-en-(25R)26-oic acid is converted to 3b,7b-Dihydroxycholest-5-en-(25R)26-oic acid (catalysed by HSD11B1; PMID 31698146)
27. 3b-Hydroxy-7-oxocholest-5-en-(25R)26-oic acid is converted to 3b,24R-Dihydroxy-7-oxocholest-5-en-(25R)26-oyl-CoA (catalysed by (BACS (SLC27A5), VLCS (SLC27A2), AMACR, ACOX2, DBP); PMID 31698146)
28. 3b,24R-Dihydroxy-7-oxocholest-5-en-(25R)26-oyl-CoA is converted to 3b,7b,24R-Trihydroxycholest-5-en-(25R)26-oyl-CoA (PMID 31698146)
29. 3b,24R-Dihydroxy-7-oxocholest-5-en-(25R)26-oyl-CoA is converted to 3b-Hydroxy-7-oxochol-5-en-24-oyl-CoA (catalysed by DBP, SCPx (SCP2); PMID 31698146)
30. 3b,7b,24R-Trihydroxycholest-5-en-(25R)26-oyl-CoA is converted to 3b,24R-Dihydroxy-7-oxocholest-5-en-(25R)26-oyl-CoA (PMID 31698146)
31. 3b,7b,24R-Trihydroxycholest-5-en-(25R)26-oyl-CoA is converted to 3b,7b-Dihydroxychol-5-en-24-oyl-CoA (catalysed by DBP, SCPx (SCP2); PMID 31698146)
32. 3b,7b-Dihydroxychol-5-en-24-oyl-CoA is converted to 3b-Hydroxy-7-oxochol-5-en-24-oyl-CoA (PMID 31698146)
33. 3b,7b-Dihydroxychol-5-en-24-oyl-CoA is converted to 3b,7b-Dihydroxychol-5-en-24-oyl-glycine (catalysed by BAAT; PMID 31698146)
34. 3b-Hydroxy-7-oxochol-5-en-24-oyl-CoA is converted to 3b,7b-Dihydroxychol-5-en-24-oyl-CoA (PMID 31698146)
35. 3b-Hydroxy-7-oxochol-5-en-24-oyl-CoA is converted to 3b-Hydroxy-7-oxochol-5-en-24-oyl-glycine (catalysed by BAAT; PMID 31698146)
36. 3b-Hydroxy-7-oxochol-5-en-24-oyl-glycine is converted to 3b,7b-Dihydroxychol-5-en-24-oyl-glycine (PMID 31698146)
37. 3b-Hydroxy-7-oxochol-5-en-24-oyl-glycine is converted to 3b-Hydroxy-7-oxochol-5-en-24-oic acid (catalysed by (ACOT1, ACOT, ACOT2, ACOT4, ACOT6, ACOT7, ACOT8, ACOT9, ACOT11, ACOT12, ACOT13, ACOT7L (LOC344967), ACOT15 (THEM5)); PMID 31698146)
38. 3b,7b-Dihydroxychol-5-en-24-oyl-glycine is converted to 3b-Hydroxy-7-oxochol-5-en-24-oyl-glycine (PMID 31698146)
39. 3b,7b-Dihydroxychol-5-en-24-oyl-glycine is converted to 3b,7b-Dihydroxychol-5-en-24-oic acid (catalysed by (ACOT1, ACOT, ACOT2, ACOT4, ACOT6, ACOT7, ACOT8, ACOT9, ACOT11, ACOT12, ACOT13, ACOT7L (LOC344967), ACOT15 (THEM5)); PMID 31698146)
40. 3b,7b-Dihydroxychol-5-en-24-oic acid is converted to 3b-Hydroxy-7-oxochol-5-en-24-oic acid (catalysed by HSD11B2; PMID 31698146)
41. 3b-Hydroxy-7-oxochol-5-en-24-oic acid is converted to 3b,7b-Dihydroxychol-5-en-24-oic acid (catalysed by HSD11B1; PMID 31698146)
42. 7-Dehydrocholesterol is converted to 7-Oxocholesterol (catalysed by CYP7A1; PMID 31698146, 21813643)
43. NPC1 leads to [Irinotecan PW] (dashed line; Biomarker for)
44. DHCR7 leads to SLOS (dashed line)
45. DHCR7 binds ChEH (EPHX2)
46. D8D7I (EBP) binds ChEH (EPHX2)
47. NP type A leads to [Sphingolipid degradation] (dashed line; Biomarker for)
48. NP type B leads to [Sphingolipid degradation] (dashed line; Biomarker for)
49. NP type B leads to [Sphingolipid metabolism] (dashed line; Biomarker for)

Members (28): CYP7A1, NPC1, HSD11B1, HSD11B2, CYP27A1, SLC27A5, SLC27A2, AMACR, ACOX2, DBP, SCP2, BAAT, ACOT1, ACOT2, ACOT4, ACOT6, ACOT7, ACOT8, ACOT9, ACOT11, ACOT12, ACOT13, LOC344967, THEM5, EPHX2, DHCR7, EBP, NPC2

Compounds: 7-Dehydrocholesterol (LIPID MAPS LMST01010069), 3b,5a,6b-Trihydroxycholan-24-oyl-glycine (LIPID MAPS LMST05030019), 3b,7b-Dihydroxychol-5-en-24-oic acid (LIPID MAPS LMST04010218), Cholesterol (LIPID MAPS LMST01010001), 7b-Hydroxycholesterol (LIPID MAPS LMST01010047), (25R)26-Hydroxy-7-oxocholesterol (LIPID MAPS LMST04030180), Dendrogenin A (LIPID MAPS LMST05050025), Cholestane-3b,5a,6b,(25R)26-tetrol (LIPID MAPS LMST01010458), 3b,5a,6b-Trihydroxycholestan-(25R)26-oic acid (LIPID MAPS LMST04030238), 3b-Hydroxy-7-oxochol-5-en-24-oyl-CoA (LIPID MAPS LMST01010461), Cholestane-3b,5a,6b-triol (LIPID MAPS LMST01010052), 7-Oxocholesterol (LIPID MAPS LMST01010049), 3b,7b-Dihydroxychol-5-en-24-oyl-glycine (LIPID MAPS LMST05030017), 7b-Peroxycholesterol (LIPID MAPS LMST01010459), +3O2, 3b-Hydroxy-7-oxocholest-5-en-(25R)26-oic acid (LIPID MAPS LMST04030239), 3b-Hydroxy-7-oxochol-5-en-24-oic acid (LIPID MAPS LMST04010394), 3b,5a,6b-Trihydroxycholan-24-oic acid (LIPID MAPS LMST04010339), 3b-Hydroxy-7-oxochol-5-en-24-oyl-glycine (LIPID MAPS LMST05030018), 3b,5a-DiH-cholestan-6-one (LIPID MAPS LMST01010126), 3b,7b-Dihydroxycholest-5-en-(25R)26-oic acid (LIPID MAPS LMST04030235), 3b,5a,6b-Trihydroxycholan-24-oyl-CoA (LIPID MAPS LMST04010459), 3b,7b-Dihydroxychol-5-en-24-oyl-CoA (LIPID MAPS LMST04010460), LOO*, 3b,24R-Dihydroxy-7-oxocholest-5-en-(25R)26-oyl-CoA (LIPID MAPS LMST04030262), 3b,5a,6b,24R-Tetrahydroxycholestan-(25R)26-oyl-CoA (LIPID MAPS LMST04030244), 5a,6a-Epoxycholesterol (LIPID MAPS LMST01010011), 7b,(25R)26-Dihydroxycholesterol (LIPID MAPS LMST04030178), 3b,7b,24R-Trihydroxycholest-5-en-(25R)26-oyl-CoA (LIPID MAPS LMST04030261), LOOH, LO*, LOH, +1O2

Pathway name: 7-oxo-C and 7-beta-HC pathways
Organism: Homo sapiens. WikiPathways WP5064.
Classified as: Smith-Lemli-Opitz Syndrome pathway; Smith-Lemli-Opitz syndrome; cholesterol metabolic pathway; Niemann-Pick disease type C2; Niemann-Pick disease type B; Niemann-Pick disease type C1; Niemann-Pick disease type A; classic metabolic pathway

The Oxysterol group of compounds are oxygenated derivatives of cholesterol or its sterol precursors, e.g. 7-dehydrocholesterol (7-DHC) or desmosterol. There are three mechanisms leading to the formation of oxysterols: 1) Enzymatically (first steps of sterol metabolism, being intermediates for the formation of steroid hormones, bile acids and 1,25-dihydroxyvitamin D3); see WP4545, 2) Non-enzymatically by encountering reactive oxygen species (ROS), providing a second pool of metabolites (this pool also includes oxidized cholesterol molecules taken in from diet); described in this pathway, and 3) Generation by the gut microflora and uptake through the enterohepatic circulation. 

Previously oxysterols where though to be inactive metabolic intermediates, however recent findings have established that these metabolites are involved in cholesterol homoeostasis, can be ligands to nuclear and G protein-coupled receptors and biomarkers of diseases (for example Niemann-Pick disease).

This pathway describes Figure 4 and 5 from Griffiths et al. 2020 and was extended with disease information.

Linked pathways: Irinotecan PW; Sphingolipid degradation; Sphingolipid metabolism
Diagram labels: Late endosome/lysosome; ER/Plasma membrane; ? unclear mechanism
Notes on components:
- 7-Dehydrocholesterol: abundant in SLOS.
- 7-Oxocholesterol: Elevated levels found in Wolman's disease
- 3b,5a-DiH-cholestan-6-one: aka 3b,5a-Dihydroxycholestan-6-one
- BACS (SLC27A5): Bile Acid CoA ligase (or synthetase)
- BACS (SLC27A5): microsomal protein mostly expressed in liver [PMID:24309898, 25409824(mouse)]
- VLCS (SLC27A2): very-long chain acyl-CoA synthetase
- VLCS (SLC27A2): expressed mostly in liver and kidney, and present in ER and peroxisome [PMID:24309898, 25409824(mouse)]
- AMACR: alpha-methylacyl-CoA racemase
- AMACR: broadly expressed [PMID:24309898, 25409824(mouse)]
- DBP: D-biofinctional protein; aka MFE2, HSD17B4
- BAAT: amino acid N-acyl transferase
- ACOT: acyl-CoA thioesterase are a group of enzymes
- ACOT2: "originally thought to be in peroxisome [PMID:10944470)], later found to be mitochondrial [PMID:16940157]" [https://www.uniprot.org/uniprot/P49753]
- ACOT4: "Compared to mouse peroxisomal succinyl-coenzyme A thioesterase/ACOT4, the human enzyme has a broad substrate specificity overlapping the activity of three mouse acyl-coenzyme A thioesterases, providing an explanation for the unexpectedly low number of acyl-coenzyme A thioesterase genes in the human genome [PMID:16940157]" [https://www.uniprot.org/uniprot/Q8N9L9]
- ACOT7L (LOC344967): "Could be the product of a pseudogene. The peptide used to produce antibodies against ACOT7L matches at 85% with ACOT7 and the antibodies may not be specific to ACOT7L." [https://www.uniprot.org/uniprot/Q6ZUV0]
- ChEH (EPHX2): AKA cholesterol epoxide hydrolase (ChEH); EC: 3.3.2.11
- ChEH (EPHX2): "ChEH is a dimer of 7-dehydrocholesterol reductase (DHCR7) and 3β-hydroxysteroid-Δ8-Δ7-isomerase (D8D7I)"
- LO*: radical (deoxidised)
- DHCR7: "ChEH is a dimer of 7-dehydrocholesterol reductase (DHCR7) and 3β-hydroxysteroid-Δ8-Δ7-isomerase (D8D7I)"
- DHCR7: the 3beta-hydroxysteroid delta7 reductase (DHCR7), which is the regulatory subunit. [https://en.wikipedia.org/wiki/Cholesterol-5,6-oxide_hydrolase]
- D8D7I (EBP): "ChEH is a dimer of 7-dehydrocholesterol reductase (DHCR7) and 3β-hydroxysteroid-Δ8-Δ7-isomerase (D8D7I)"
- D8D7I (EBP): also known as the emopamyl binding protein (EBP), which is the catalytic subunit [https://en.wikipedia.org/wiki/Cholesterol-5,6-oxide_hydrolase]
Literature for components:
- BACS (SLC27A5): PMID 24309898
- VLCS (SLC27A2): PMID 24309898
- AMACR: PMID 24309898
- ACOT2: PMID 10944470, 16940157
- ACOT4: PMID 16940157
- ChEH (EPHX2): PMID 23673625
- DHCR7: PMID 20615952
- D8D7I (EBP): PMID 20615952
References:
- Porter FD et al. (2010) Cholesterol oxidation products are sensitive and specific blood-based biomarkers for Niemann-Pick C1 disease. Sci Transl Med. PMID 21048217
- de Medina P et al. (2010) Identification and pharmacological characterization of cholesterol-5,6-epoxide hydrolase as a target for tamoxifen and AEBS ligands. Proc Natl Acad Sci U S A. PMID 20615952
- Shackleton CH (2012) Role of a disordered steroid metabolome in the elucidation of sterol and steroid biosynthesis. Lipids. PMID 21874273
- Hunt MC et al. (2006) Analysis of the mouse and human acyl-CoA thioesterase (ACOT) gene clusters shows that convergent, functional evolution results in a reduced number of human peroxisomal ACOTs. FASEB J. PMID 16940157
- de Medina P et al. (2013) Dendrogenin A arises from cholesterol and histamine metabolism and shows cell differentiation and anti-tumour properties. Nat Commun. PMID 23673625
- Mitić T et al. (2013) 11β-Hydroxysteroid dehydrogenase type 1 contributes to the balance between 7-keto- and 7-hydroxy-oxysterols in vivo. Biochem Pharmacol. PMID 23415904
- Hult M et al. (2004) Human and rodent type 1 11beta-hydroxysteroid dehydrogenases are 7beta-hydroxycholesterol dehydrogenases involved in oxysterol metabolism. Cell Mol Life Sci. PMID 15095019
- Klinke G et al. (2015) LC-MS/MS based assay and reference intervals in children and adolescents for oxysterols elevated in Niemann-Pick diseases. Clin Biochem. PMID 25819840
- Vance JE et al. (2014) Niemann-Pick C disease and mobilization of lysosomal cholesterol by cyclodextrin. J Lipid Res. PMID 24664998
- Jones JM et al. (2000) Identification of PTE2, a human peroxisomal long-chain acyl-CoA thioesterase. Biochem Biophys Res Commun. PMID 10944470
- Schweizer RA et al. (2004) Rapid hepatic metabolism of 7-ketocholesterol by 11beta-hydroxysteroid dehydrogenase type 1: species-specific differences between the rat, human, and hamster enzyme. J Biol Chem. PMID 14973125
- Clayton PT (2011) Disorders of bile acid synthesis. J Inherit Metab Dis. PMID 21229319
- Griffiths WJ et al. (2020) Oxysterols as lipid mediators: Their biosynthetic genes, enzymes and metabolites. Prostaglandins Other Lipid Mediat. PMID 31698146
- Raleigh DR et al. (2018) Cilia-Associated Oxysterols Activate Smoothened. Mol Cell. PMID 30340023
- Fagerberg L et al. (2014) Analysis of the human tissue-specific expression by genome-wide integration of transcriptomics and antibody-based proteomics. Mol Cell Proteomics. PMID 24309898
- Shinkyo R et al. (2011) Conversion of 7-dehydrocholesterol to 7-ketocholesterol is catalyzed by human cytochrome P450 7A1 and occurs by direct oxidation without an epoxide intermediate. J Biol Chem. PMID 21813643